MAP kinase kinase MKK1/SSP32 (MKK1, UniProt P32490)

Organism: Saccharomyces cerevisiae S288C
EC: 2.7.12.2

Function
MAPKK involved in the protein kinase C signaling pathway; involved in control of cell integrity; upon activation by Bck1p phosphorylates downstream target, Slt2p; functionally redundant with Mkk2p; MKK1 has a paralog, MKK2, that arose from the whole genome duplication. - Yeast Genome

Regulation
Protein SPA2 activates (+) MAP kinase kinase MKK1/SSP32
MAP kinase kinase MKK1/SSP32 activates (+) Phosphorylated mitogen-activated protein kinase SLT2/MPK1
MAP kinase kinase MKK1/SSP32 activates (+) Phosphorylated protein MLP1